Regulon: ArgR regulon
Organism: Thermotoga sp. RQ2
Source: RegPrecise 3
Regulator type: Transcription factor
Regulation mode: repressor
Size: 7 genes in 2 operons
Method: comparative genomics reconstruction; positions are relative to the first gene's start codon
Biological process: Arginine biosynthesis
Effector: Arginine
Regulator family: ArgR
Regulator locus tag: TRQ2_0560
Regulog: ArgR - Thermotogales

Regulated operons:
- argG-argH-argC-argJ-argB-argD. Site: ATAATTATGCTATCAAGAA at -37 (score 6.7). Genes: argG (TRQ2_1045): Argininosuccinate synthase (EC 6.3.4.5); argH (TRQ2_1044): Argininosuccinate lyase (EC 4.3.2.1); argC (TRQ2_1043): N-acetyl-gamma-glutamyl-phosphate reductase (EC 1.2.1.38); argJ (TRQ2_1042): Glutamate N-acetyltransferase (EC 2.3.1.35) / N-acetylglutamate synthase (EC 2.3.1.1); argB (TRQ2_1041): Acetylglutamate kinase (EC 2.7.2.8); argD (TRQ2_1040): Acetylornithine aminotransferase (EC 2.6.1.11).
- argR. Site: ATATTTATGCTATATATAT at -60 (score 6.7). Genes: argR (TRQ2_0560): Arginine biosynthesis transcription regulator ArgR, ArgR family.
